Rnaseh1 (MGI:MGI:1335073)
GO-CAM causal activity model. Organism: Mus musculus.

Annotated activities:
- Rnaseh1 has RNA-DNA hybrid ribonuclease activity [PMID 9799596]
- Rnaseh1 has identical protein binding; input Rnaseh1 [PMID 15831789]
- Rnaseh1 acts causally upstream of or within mitochondrial DNA replication [PMID 12667461]
Other statements:
- Rnaseh1 (located in mitochondrion (part of brain)) [PMID 14651853]
- Rnaseh1 (located in mitochondrion (part of heart)) [PMID 14651853]
- Rnaseh1 (located in mitochondrion (part of liver)) [PMID 14651853]
- Rnaseh1 (located in mitochondrion (part of metanephros)) [PMID 14651853]
- Rnaseh1 (located in mitochondrion) [PMID 12667461]
- Rnaseh1 (located in nucleus) [PMID 12667461]